# The VciB Ferric Iron Reductase (VciB) Family (TC 5.B.10)

Transporter Classification Database family. Class 5: Transmembrane Electron Carriers; subclass 5.B: Transmembrane 1-electron transfer carriers. 1 transport systems.

5.B.10.1.1  The ferric iron reductase, VciB, of 225 aas and 3 TMSs, Electrons from the electron transport chain are transferred to this transmembrane reductase which then reduces periplasmic Fe3+ to Fe2+ (Peng and Payne 2017).
  Example: VciB of Vibrio cholerae
  Substrates: iron(3+)
  Protein: Q9KV73 - Uncharacterized protein - Vibrio cholerae serotype O1 (strain ATCC 39315 / El Tor Inaba N16961) - 3 TMS